8alpha-hydroxygermacra-1(10),4,11(13)-trien-12-oate (cpd38199) in ModelSEED biochemistry

formula C15H21O3, charge -1; SMILES C=C(C(=O)[O-])[C@H]1C/C=C(\C)CC/C=C(\C)C[C@@H]1O; InChIKey RSVUVHWOGWOXAY-IAJVGIPZSA-M

Synonyms: 8alpha-hydroxy germacrene A acid; 8alpha-hydroxy-germacra-1(10),4,11(13)-trien-12-oate

MetaCyc CPD-21665; ChEBI 142490

Formed in:
- O2 + Germacrene A acid + reduced [NADPH--hemoprotein reductase] <=> H2O + H+ + 8alpha-hydroxygermacra-1(10),4,11(13)-trien-12-oate + oxidized [NADPH--hemoprotein reductase] (rxn54395)
- O2 + Germacrene A acid + Reduced flavin <=> H2O + H+ + Flavin + 8alpha-hydroxygermacra-1(10),4,11(13)-trien-12-oate (rxn60454)
Consumed in:
- H+ + 8alpha-hydroxygermacra-1(10),4,11(13)-trien-12-oate => H2O + 8-epi-inunolide (rxn54396)